MNXR194433: GDP polyribonucleotidyltransferase

Reaction: GDP + a 5'-end triphospho-adenylyl-adenylyl-cytidylyl-adenosine in mRNA = a 5'-end (5'-triphosphoguanosine)-adenylyl-adenylyl-cytidylyl-adenosine in mRNA + diphosphate
Not balanced or not checked.
Compounds:
- GDP (MNXM1103285; chebi:58189), C10H12N5O11P2, charge -3, SMILES NC1=NC2=C(N=CN2[C@@H]2O[C@H](COP(=O)([O-])OP(=O)([O-])[O-])[C@@H](O)[C@H]2O)C(=O)N1
- a 5'-end triphospho-adenylyl-adenylyl-cytidylyl-adenosine in mRNA (MNXM1135025; rheaG:16799)
- a 5'-end (5'-triphosphoguanosine)-adenylyl-adenylyl-cytidylyl-adenosine in mRNA (MNXM1135023; rheaG:16797)
- diphosphate (MNXM11; chebi:33019), HO7P2, charge -3, SMILES [H]OP(=O)([O-])OP(=O)([O-])[O-]
EC numbers: 2.7.7.88 (GDP polyribonucleotidyltransferase)

The same reaction in each source database:
- Rhea 65436: a 5'-end triphospho-adenylyl-adenylyl-cytidylyl-adenosine in mRNA + GDP + H(+) = a 5'-end (5'-triphosphoguanosine)-adenylyl-adenylyl-cytidylyl-adenosine in mRNA + diphosphate
